enilconazole
Homo sapiens, Comparative Toxicogenomics Database, MeSH C017435

Enilconazole results in decreased expression of mRNA:
- ACOX1, ADH1A, ALDH1A1, ALDH2, CES2, CYP2A6, CYP2C19, CYP2C9, CYP2E1, CYP3A7, CYP7B1, DNM1, HAAO, KHK, LY6D, MLXIPL, MTTP, NR0B2, PDK4, PNPLA3, PPARGC1A, SCD, SULT1B1, TFF3, UGT2B7 (PMID 32201337)
- ARG1, CYP7A1, G6PC1 (PMID 32194361)
- SLC22A5 (PMID 36150497)

Enilconazole results in increased expression of mRNA:
- ADK, ATP8B1, CCL5, CYP1B1, CYP3A5, FAS, IL6, JUN, LPL, MAPK8, RGCC, SLCO4A1, SULT1C2 (PMID 32201337)
- ANXA10, CYP1A1, S100P (PMID 32194361)

Enilconazole results in increased expression of protein:
- COMT, CYP3A4, CYP3A5 (PMID 32201337)
- CYP1A1, S100P (PMID 32194361)

Enilconazole results in increased activity of protein:
- RARA, RARG (PMID 20143881)
- CYP1A1 (PMID 19070657)
- NR1I2 (PMID 16565514)

Enilconazole results in decreased expression of protein:
- CYP2C19, CYP7A1 (PMID 32194361)
- CYP2A6 (PMID 32201337)
- SLC22A5 (PMID 36150497)

Enilconazole results in decreased activity of protein:
- CYP19A1 (PMID 10806373)
- CYP3A4 (PMID 21762035)
- CYP51A1 (PMID 16989930)

Enilconazole affects the expression of mRNA:
- CYP1A2, CYP2B6, CYP3A4 (PMID 32201337)

Interactions in context:
- [clothianidin co-treated with enilconazole] results in decreased expression of ADH1A mRNA (PMID 32201337)
- [enilconazole co-treated with thiacloprid co-treated with clothianidin] results in decreased expression of ADH1A mRNA (PMID 32201337)
- [thiacloprid co-treated with enilconazole] results in decreased expression of ADH1A mRNA (PMID 32201337)
- [thiacloprid co-treated with enilconazole] results in decreased expression of ALDH1A1 mRNA (PMID 32201337)
- [Maneb co-treated with mancozeb co-treated with iprodione co-treated with enilconazole co-treated with Chlorpyrifos co-treated with Diazinon co-treated with Dimethoate] results in decreased expression of ALDH2 mRNA (PMID 34830855)
- [Maneb co-treated with mancozeb co-treated with iprodione co-treated with enilconazole co-treated with Chlorpyrifos co-treated with Diazinon co-treated with Dimethoate] results in decreased expression of and results in decreased activity of ALDH2 protein (PMID 34830855)
- Dihydrotestosterone inhibits the reaction [enilconazole results in increased activity of AR protein] (PMID 15064155)
- enilconazole inhibits the reaction [[6-fluorotestosterone co-treated with Norgestrel] binds to and results in increased activity of AR protein] (PMID 33049310)
- enilconazole inhibits the reaction [Dihydrotestosterone results in increased expression of AR mRNA] (PMID 21310686)
- enilconazole inhibits the reaction [Metribolone results in increased activity of AR protein] (PMID 18324785)
- [enilconazole co-treated with thiacloprid] results in increased expression of CES2 protein (PMID 32201337)
- enilconazole inhibits the reaction [Tetrachlorodibenzodioxin results in increased activity of CYP1A1 protein] (PMID 19070657)
- [clothianidin co-treated with enilconazole] results in increased expression of CYP1A2 mRNA (PMID 32201337)
- [enilconazole co-treated with thiacloprid co-treated with clothianidin] results in increased expression of CYP1A2 mRNA (PMID 32201337)
- [thiacloprid co-treated with enilconazole] results in increased expression of CYP1A2 mRNA (PMID 32201337)
- [clothianidin co-treated with enilconazole] results in increased expression of CYP1B1 protein (PMID 32201337)
- [clothianidin co-treated with enilconazole] results in decreased expression of CYP2A6 protein (PMID 32201337)
- [enilconazole co-treated with thiacloprid] results in decreased expression of CYP2A6 protein (PMID 32201337)
- [enilconazole co-treated with thiacloprid] results in increased expression of CYP2B6 protein (PMID 32201337)
- [thiacloprid co-treated with enilconazole] results in increased expression of CYP2B6 mRNA (PMID 32201337)
- [enilconazole co-treated with thiacloprid] results in increased expression of CYP2B9 protein (PMID 32201337)
- [clothianidin co-treated with enilconazole] results in decreased expression of CYP2E1 mRNA (PMID 32201337)
- [enilconazole co-treated with thiacloprid co-treated with clothianidin] results in decreased expression of CYP2E1 mRNA (PMID 32201337)
- [thiacloprid co-treated with enilconazole] results in decreased expression of CYP2E1 mRNA (PMID 32201337)
- [Amiodarone co-treated with Benzoic Acid co-treated with cyproconazole co-treated with flusilazole co-treated with enilconazole co-treated with prochloraz co-treated with propiconazole co-treated with tebuconazole] results in increased expression of CYP3A4 protein (PMID 34273450)
- [clothianidin co-treated with enilconazole] results in increased expression of CYP3A4 mRNA (PMID 32201337)
- [clothianidin co-treated with enilconazole] results in increased expression of CYP3A4 protein (PMID 32201337)
- [enilconazole co-treated with methidathion] results in increased expression of CYP3A4 mRNA (PMID 25028461)
- [enilconazole co-treated with thiacloprid co-treated with clothianidin] results in increased expression of CYP3A4 mRNA (PMID 32201337)
- [enilconazole co-treated with thiacloprid] results in increased expression of CYP3A4 protein (PMID 32201337)
- [thiacloprid co-treated with enilconazole] results in increased expression of CYP3A4 mRNA (PMID 32201337)
- [clothianidin co-treated with enilconazole] results in increased expression of CYP3A5 protein (PMID 32201337)
- [enilconazole co-treated with thiacloprid] results in increased expression of CYP3A5 protein (PMID 32201337)
- enilconazole binds to and results in increased activity of ESR1 protein (PMID 33049310)
- enilconazole binds to and results in increased activity of ESR2 protein (PMID 33049310)
- [Maneb co-treated with mancozeb co-treated with iprodione co-treated with enilconazole co-treated with Chlorpyrifos co-treated with Diazinon co-treated with Dimethoate] results in increased expression of H2AX protein (PMID 34830855)
- [clothianidin co-treated with enilconazole] results in decreased expression of NR0B2 mRNA (PMID 32201337)
- enilconazole binds to and results in increased activity of NR1I2 protein (PMID 21115097, 33049310)
- [enilconazole co-treated with methidathion] results in increased activity of NR1I2 protein (PMID 25028461)
- enilconazole inhibits the reaction [Rifampin results in increased activity of NR1I2 protein] (PMID 17438109)
- enilconazole binds to and results in increased activity of PPARG protein (PMID 33049310)
- enilconazole binds to and results in decreased activity of THRA protein (PMID 33049310)

Effects on cell and tissue processes:
- [Maneb co-treated with mancozeb co-treated with iprodione co-treated with enilconazole co-treated with Chlorpyrifos co-treated with Diazinon co-treated with Dimethoate] affects acetaldehyde metabolic process, in Bone Marrow, Mesenchymal Stem Cells, Cells, Cultured (PMID 34830855)
- [[Maneb co-treated with mancozeb co-treated with iprodione co-treated with enilconazole co-treated with Chlorpyrifos co-treated with Diazinon co-treated with Dimethoate] affects acetaldehyde metabolic process] which results in increased abundance of Acetaldehyde, in Bone Marrow, Mesenchymal Stem Cells, Cells, Cultured (PMID 34830855)
- enilconazole results in decreased aromatase activity, in Breast, MCF-7 Cells (PMID 26141389)
- enilconazole affects carnitine metabolic process, in Caco-2 Cells (PMID 36150497)
- [enilconazole affects carnitine metabolic process] which results in decreased abundance of Carnitine, in Caco-2 Cells (PMID 36150497)
- enilconazole results in decreased cell population proliferation, in HT29 Cells (PMID 25038229)
- enilconazole results in decreased cell population proliferation, in HCT116 Cells (PMID 25038229)
- [Maneb co-treated with mancozeb co-treated with iprodione co-treated with enilconazole co-treated with Chlorpyrifos co-treated with Diazinon co-treated with Dimethoate] results in decreased cell population proliferation, in Bone Marrow, Mesenchymal Stem Cells, Cells, Cultured (PMID 34830855)
- enilconazole results in increased cellular response to DNA damage stimulus, in Spleen, Lymphocytes, Cell Line (PMID 19591892)
- [Maneb co-treated with mancozeb co-treated with iprodione co-treated with enilconazole co-treated with Chlorpyrifos co-treated with Diazinon co-treated with Dimethoate] results in increased cellular senescence, in Bone Marrow, Mesenchymal Stem Cells, Cells, Cultured (PMID 34830855)
- [Maneb co-treated with mancozeb co-treated with iprodione co-treated with enilconazole co-treated with Chlorpyrifos co-treated with Diazinon co-treated with Dimethoate] results in increased DNA catabolic process, endonucleolytic, in Bone Marrow, Mesenchymal Stem Cells, Cells, Cultured (PMID 34830855)
- [[Maneb co-treated with mancozeb co-treated with iprodione co-treated with enilconazole co-treated with Chlorpyrifos co-treated with Diazinon co-treated with Dimethoate] results in increased DNA catabolic process, endonucleolytic] which results in increased expression of H2AX protein, in Bone Marrow, Mesenchymal Stem Cells, Cells, Cultured (PMID 34830855)
- [clothianidin co-treated with enilconazole] results in increased lipid droplet formation, in Hepatocytes, Cell Line, Tumor, Intracellular Space (PMID 32201337)
- [clothianidin co-treated with thiacloprid co-treated with enilconazole] results in increased lipid droplet formation, in Hepatocytes, Cell Line, Tumor, Intracellular Space (PMID 32201337)
- [enilconazole co-treated with thiacloprid] results in increased lipid droplet formation, in Hepatocytes, Cell Line, Tumor, Intracellular Space (PMID 32201337)
- enilconazole results in increased lipid droplet formation, in Hepatocytes, Cell Line, Tumor, Intracellular Space (PMID 32201337)
- enilconazole results in increased positive regulation of cellular metabolic process, in Neural Stem Cells, Cell Line, Tumor, Mitochondria (PMID 28774849)
- enilconazole inhibits the reaction [Potassium Chloride results in increased positive regulation of cytosolic calcium ion concentration], in Neural Stem Cells, Cell Line, Tumor (PMID 28774849)
- enilconazole affects regulation of steroid biosynthetic process, in Adrenal Cortex, Cell Line, Tumor (PMID 26781511)
- [clothianidin co-treated with enilconazole] affects triglyceride biosynthetic process, in Hepatocytes, Cell Line, Tumor (PMID 32201337)
- [[clothianidin co-treated with enilconazole] affects triglyceride biosynthetic process] which results in increased abundance of Triglycerides, in Hepatocytes, Cell Line, Tumor (PMID 32201337)
- enilconazole affects triglyceride biosynthetic process, in Hepatocytes, Cell Line, Tumor (PMID 32201337)
- [enilconazole affects triglyceride biosynthetic process] which results in increased abundance of Triglycerides, in Hepatocytes, Cell Line, Tumor (PMID 32201337)
- [enilconazole co-treated with thiacloprid] affects triglyceride biosynthetic process, in Hepatocytes, Cell Line, Tumor (PMID 32201337)
- [[enilconazole co-treated with thiacloprid] affects triglyceride biosynthetic process] which results in increased abundance of Triglycerides, in Hepatocytes, Cell Line, Tumor (PMID 32201337)
- [thiacloprid co-treated with clothianidin co-treated with enilconazole] affects triglyceride biosynthetic process, in Hepatocytes, Cell Line, Tumor (PMID 32201337)
- [[thiacloprid co-treated with clothianidin co-treated with enilconazole] affects triglyceride biosynthetic process] which results in increased abundance of Triglycerides, in Hepatocytes, Cell Line, Tumor (PMID 32201337)
- [Amiodarone co-treated with Benzoic Acid co-treated with cyproconazole co-treated with flusilazole co-treated with enilconazole co-treated with prochloraz co-treated with propiconazole co-treated with tebuconazole] affects triglyceride metabolic process, in Liver, Cell Line, Tumor (PMID 34273450)
- [[Amiodarone co-treated with Benzoic Acid co-treated with cyproconazole co-treated with flusilazole co-treated with enilconazole co-treated with prochloraz co-treated with propiconazole co-treated with tebuconazole] affects triglyceride metabolic process] which results in increased abundance of Triglycerides, in Liver, Cell Line, Tumor (PMID 34273450)
- enilconazole affects triglyceride metabolic process, in Liver, Cell Line, Tumor (PMID 32810590, 34273450)
- [enilconazole affects triglyceride metabolic process] which results in increased abundance of Triglycerides, in Liver, Cell Line, Tumor (PMID 32810590, 34273450)
